Betahistine
Homo sapiens, Comparative Toxicogenomics Database, MeSH D001621

Betahistine results in decreased activity of protein:
- KCNH2 (PMID 28551711)
